Reaction: S-Adenosyl-L-methionine + Theobromine <-> S-Adenosyl-L-homocysteine + Caffeine (SABIO-RK)
Pathways: Biosynthesis of secondary metabolites; Caffeine metabolism; Metabolic pathways; Microbial metabolism in diverse environments
KEGG Reaction: R07920
MetaNetX Reaction: MNXR111503
Rhea Reaction: 20944
MetaCyc Reaction: RXN-7599

Camellia sinensis: caffeine synthase (EC 2.1.1.160).
  - S-Adenosyl-L-methionine + Theobromine => Caffeine + S-Adenosyl-L-homocysteine; rate law Michaelis-Menten; pH 8.5; specific enz. activity 7.2e-07 katal g^-1, Km(Theobromine) 0.000344 M, concentration(S-Adenosyl-L-homocysteine) 5e-05 M
Coffea arabica: caffeine synthase (EC 2.1.1.160).
  - Theobromine + S-Adenosyl-L-methionine => S-Adenosyl-L-homocysteine + Caffeine; rate law Michaelis-Menten; recombinant; pH 8.5; concentration(S-Adenosyl-L-methionine) 5e-05 M, Km(Theobromine) 0.000157 M
  - S-Adenosyl-L-methionine + Theobromine => S-Adenosyl-L-homocysteine + Caffeine; rate law Michaelis-Menten; recombinant; pH 8, 27 °C; Vmax 9e-05 mol s^-1 mol^-1, concentration(Theobromine) 1e-06 to 0.0005 M, Km(Theobromine) 0.001222 ± 0.000197 M, concentration(S-Adenosyl-L-methionine) 5e-05 M, concentration(unknown compound) 0.2 mg/ml
  - S-Adenosyl-L-methionine + Theobromine => S-Adenosyl-L-homocysteine + Caffeine; rate law Michaelis-Menten; recombinant; pH 8, 27 °C; concentration(Theobromine) 0.0005 M, concentration(unknown compound) 0.2 mg/ml, Km(S-Adenosyl-L-methionine) 0.000153 ± 3.1e-05 M, concentration(S-Adenosyl-L-methionine) 1e-06 to 5e-05 M, Vmax 0.0001033 mol s^-1 mol^-1